Stab1: innate immunity interactions
Curated in InnateDB. Organism: Mus musculus.

Stab1 interacts with Kif3a (physical association; Kif3a dna). chromatin immunoprecipitation assay, T-helper 2 cell, PMID 17057718
Stab1 interacts with Rad50 (physical association; Rad50 dna). chromatin immunoprecipitation assay, T-helper 2 cell, PMID 17057718